C1x-C8x:*-*:C8y+C8y-C8y+C8y; N1x-N5x:*-*:C2y+C2y-C8y+C8y; N2x-N4x:*-*:C2y+C2y-C8y+C8y; N4x-N5x:*-*:C8y+C8y-C8y+C8y
KEGG reaction class RC01034 (atom-type changes at the reaction centre, the different atoms and the matched atoms)

Substrate-product pairs
* Precorrin 2 / Sirohydrochlorin

Reactions
* Precorrin 2 + NAD+ <=> Sirohydrochlorin + NADH + H+ (R03947)

Pathways
* Porphyrin metabolism (rn00860)
* Metabolic pathways (rn01100)
* Biosynthesis of secondary metabolites (rn01110)
* Microbial metabolism in diverse environments (rn01120)
* Biosynthesis of cofactors (rn01240)

Orthologs
* uroporphyrin-III C-methyltransferase / precorrin-2 dehydrogenase / sirohydrochlorin ferrochelatase [EC:2.1.1.107 1.3.1.76 4.99.1.4] (K02302)
* precorrin-2 dehydrogenase / sirohydrochlorin ferrochelatase [EC:1.3.1.76 4.99.1.4] (K02304)
* precorrin-2 dehydrogenase [EC:1.3.1.76] (K24866)
